MNXR142996: Glycylleucine exchange

Reaction: glycyl-L-leucine (MNXM126241) [side 1] = glycyl-L-leucine (MNXM126241) [side 2]
Mass and charge balanced. Transport between compartments.
Compounds:
- glycyl-L-leucine (MNXM126241; chebi:143163), C8H16N2O3, charge 0, SMILES CC(C)C[C@H](NC(=O)C[NH3+])C(=O)[O-]

The same reaction in each source database:
- BiGG EX_glyleu_e (Glycylleucine exchange): Glycylleucine [model boundary] = Glycylleucine [extracellular]
- VMH GLYLEUtex: Glycylleucine [extracellular] => Glycylleucine [periplasm]
